Alpha-ribazole biosynthesis in Shewanella sp. (strain MR-4)

Class: Nucleoside biosynthesis

Sub-pathway: alpha-ribazole from 5,6-dimethylbenzimidazole
Step 1 of 2: Nicotinate-nucleotide--dimethylbenzimidazole phosphoribosyltransferase, gene cobT (Shewmr4_0842), UniProt Q0HLZ5, EC 2.4.2.21
  5,6-dimethylbenzimidazole + nicotinate beta-D-ribonucleotide = alpha-ribazole 5'-phosphate + nicotinate + H(+) [RHEA:11196]
  Function: Catalyzes the synthesis of alpha-ribazole-5'-phosphate from nicotinate mononucleotide (NAMN) and 5,6-dimethylbenzimidazole (DMB).
  Evidence for the pathway: by sequence model
